Organism: Lactobacillaceae
Source: RegPrecise 3
Regulator type: Transcription factor
Regulation mode: repressor
Genomes: Lactobacillus johnsonii NCC 533 (6 genes); Lactobacillus acidophilus NCFM (4 genes)
Most common sites: TTTTGTAAGCATTTACAAGA, TCTTGTAAATGCTTACAAAA, TTTTGTAAGCAATTACAAGT, ACTTGTAATTGCTTACAAAA

Regulated gene orthologs, most conserved first:
- LJ1266 (Transketolase, N-terminal section (EC 2.2.1.1)): 2 of 2 genomes (LJ1266, LBA1489)
- LJ1267 (Transketolase, C-terminal section (EC 2.2.1.1)): 2 of 2 genomes (LJ1267, LBA1490)
- LJ1268 (Predicted pentose kinase): 2 of 2 genomes (LJ1268, LBA1492)
- LJ1265 (Predicted pentose utilization transcriptional regulator, LacI family): 2 of 2 genomes (LJ1265, LBA1488)
- LJ1264 (Predicted pentose isomerase, TM0951): 1 of 2 genomes (LJ1264)
- LJ1263 (Conserved hypothetical protein): 1 of 2 genomes (LJ1263)

Regulog: LJ1265 - Lactobacillaceae
Biological process: Pentose utilization
Regulator family: LacI
